NarP - Shewanellaceae
Shewanellaceae, RegPrecise 3

Biological process: Nitrate and nitrite respiration
Effector: Nitrite; Nitrate
Regulator family: LuxR
Regulator type: Transcription factor
Regulation mode: activator (repressor)
Genomes: Shewanella sp MR-4 (41 genes); Shewanella sp MR-7 (41 genes); Shewanella sp ANA-3 (38 genes); Shewanella oneidensis MR-1 (39 genes); Shewanella piezotolerans WP3 (32 genes); Shewanella frigidimarina NCIMB 400 (31 genes); Shewanella putrefaciens CN-32 (35 genes); Shewanella loihica PV-4 (29 genes); Shewanella baltica OS155 (31 genes); Shewanella amazonensis SB2B (35 genes); Shewanella sp W3-18-1 (35 genes); Shewanella woodyi ATCC 51908 (19 genes); Shewanella pealeana ATCC 700345 (21 genes); Shewanella sediminis HAW-EB3 (29 genes); Shewanella halifaxensis HAW-EB4 (33 genes)
Most common sites: TACCCCTAAAGAAATA, TACCTCTTTAGAAATA, TACCTCTTGTGAGGTA, TAACCCTTATTAAGTA, TACCACTTTATAAGTA, TACCTCTTAGGGGGTA

Regulated gene orthologs, most conserved first:
- narQ (Nitrate/nitrite sensor protein NarQ (EC 2.7.3.-)): 15 of 15 genomes (Shewmr4_0658, Shewmr7_3364, Shewana3_0657, SO3981, swp_3960, Sfri_0621, Sputcn32_0684, Shew_0843, Sbal_0793, Sama_0647, Sputw3181_3487, Swoo_0971, Spea_0830, Ssed_0930, Shal_0885)
- narP (Nitrate/nitrite response regulator protein NarP, LuxR family): 15 of 15 genomes (Shewmr4_0657, Shewmr7_3365, Shewana3_0656, SO3982, swp_3961, Sfri_0620, Sputcn32_0683, Shew_0842, Sbal_0792, Sama_0646, Sputw3181_3488, Swoo_0970, Spea_0829, Ssed_0929, Shal_0884)
- napA (Periplasmic nitrate reductase precursor (EC 1.7.99.4)): 15 of 15 genomes (Shewmr4_0704, Shewmr7_3318, Shewana3_3430, SO0848, swp_4457, Sfri_0553, Sputcn32_3148, Shew_3206, Sbal_3511, Sama_2983, Sputw3181_0795, Swoo_4110, Spea_0623, Ssed_3957, Shal_0715)
- napB (Nitrate reductase cytochrome c550-type subunit): 15 of 15 genomes (Shewmr4_0701, Shewmr7_3321, Shewana3_3433, SO0845, swp_4458, Sfri_0552, Sputcn32_3151, Shew_3209, Sbal_3512, Sama_2986, Sputw3181_0792, Swoo_4111, Spea_0620, Ssed_3960, Shal_0712)
- omcA (Surface localized decaheme cytochrome c lipoprotein, OmcA): 15 of 15 genomes (Shewmr4_2509, Shewmr7_2577, Shewana3_2675, SO1779, swp_3277, Sfri_2636, Sputcn32_1479, Shew_2524, Sbal_1590, Sama_1209, Sputw3181_2622, Swoo_3124, Spea_2697, Ssed_1526, Shal_2783)
- nrfA (Nitrite reductase, cytochrome c(552) (EC 1.7.2.2)): 15 of 15 genomes (Shewmr4_0659, Shewmr7_3363, Shewana3_0658, SO3980, swp_3958, Sfri_0622, Sputcn32_0685, Shew_0844, Sbal_0794, Sama_0648, Sputw3181_3486, Swoo_0972, Spea_0831, Ssed_0931, Shal_0886)
- mtrC (Surface localized decaheme cytochrome c lipoprotein, MtrC): 15 of 15 genomes (Shewmr4_2510, Shewmr7_2578, Shewana3_2676, SO1778, swp_3278, Sfri_2637, Sputcn32_1478, Shew_2525, Sbal_1589, Sama_1208, Sputw3181_2623, Swoo_3125, Spea_2698, Ssed_1525, Shal_2784)
- mtrA (Periplasmic decaheme cytochrome c, MtrA): 15 of 15 genomes (Shewmr4_2511, Shewmr7_2579, Shewana3_2677, SO1777, swp_3279, Sfri_2638, Sputcn32_1477, Shew_2526, Sbal_1588, Sama_1207, Sputw3181_2624, Swoo_3126, Spea_2699, Ssed_1524, Shal_2785)
- mtrB (Outer membrane protein, MtrB): 15 of 15 genomes (Shewmr4_2512, Shewmr7_2580, Shewana3_2678, SO1776, swp_3280, Sfri_2639, Sputcn32_1476, Shew_2527, Sbal_1587, Sama_1206, Sputw3181_2625, Swoo_3127, Spea_2700, Ssed_1523, Shal_2786)
- napD (Periplasmic nitrate reductase component NapD): 14 of 15 genomes (Shewmr4_0705, Shewmr7_3317, Shewana3_3429, SO0849, swp_4456, Sputcn32_3147, Shew_3205, Sbal_3510, Sama_2982, Sputw3181_0796, Swoo_4109, Spea_0624, Ssed_3956, Shal_0716)
- omp35 (Outer membrane porin, predicted): 14 of 15 genomes (Shewmr4_3228, Shewmr7_0761, Shewana3_0733, SO3896, swp_4514, Sfri_0503, Sputcn32_0781, Shew_3260, Sbal_3570, Sama_0544, Sputw3181_3394, Spea_0589, Ssed_4009, Shal_0676)
- ompW (Outer membrane protein W precursor): 13 of 15 genomes (Shewmr4_2601, Shewmr7_2668, Shewana3_2775, SO1673, swp_3395, Sfri_1334, Sputcn32_1392, Sbal_1490, Sama_1371, Sputw3181_2709, Swoo_3207, Spea_2787, Ssed_1469)
- fccA (Fumarate reductase flavoprotein subunit (EC 1.3.99.1)): 12 of 15 genomes (Shewmr4_0808, Shewmr7_3215, Shewana3_3318, SO0970, Sfri_3690, Sputcn32_0905, Shew_3112, Sbal_0859, Sama_0611, Sputw3181_3267, Spea_0722, Shal_0776)
- napG (Periplasmic nitrate reductase, ferredoxin-type protein NapG): 11 of 15 genomes (Shewmr4_0703, Shewmr7_3319, Shewana3_3431, SO0847, Sputcn32_3149, Shew_3207, Sama_2984, Sputw3181_0794, Spea_0622, Ssed_3958, Shal_0714)
- napH (Periplasmic nitrate reductase, polyferredoxin NapH): 11 of 15 genomes (Shewmr4_0702, Shewmr7_3320, Shewana3_3432, SO0846, Sputcn32_3150, Shew_3208, Sama_2985, Sputw3181_0793, Spea_0621, Ssed_3959, Shal_0713)
- mtrF (Decaheme cytochrome c MtrF): 11 of 15 genomes (Shewmr4_2613, Shewmr7_2680, Shewana3_2787, SO1659, swp_0896, Sfri_0913, Sputcn32_1380, Shew_0918, Sbal_1478, Sama_2228, Sputw3181_2721)
- napD2 (Periplasmic nitrate reductase component NapD): 10 of 15 genomes (Shewmr4_1841, Shewmr7_2136, Sfri_2554, Sputcn32_1902, Shew_1769, Sbal_1909, Sama_1621, Sputw3181_2106, Swoo_2681, Ssed_1912)
- napA2 (Periplasmic nitrate reductase precursor (EC 1.7.99.4)): 10 of 15 genomes (Shewmr4_1842, Shewmr7_2135, Sfri_2553, Sputcn32_1903, Shew_1770, Sbal_1910, Sama_1622, Sputw3181_2105, Swoo_2680, Ssed_1913)
- napB2 (Nitrate reductase cytochrome c550-type subunit): 10 of 15 genomes (Shewmr4_1843, Shewmr7_2134, Sfri_2552, Sputcn32_1904, Shew_1771, Sbal_1911, Sama_1623, Sputw3181_2104, Swoo_2679, Ssed_1914)
- napC2 (Cytochrome c-type protein NapC): 10 of 15 genomes (Shewmr4_1844, Shewmr7_2133, Sfri_2551, Sputcn32_1905, Shew_1772, Sbal_1912, Sama_1624, Sputw3181_2103, Swoo_2678, Ssed_1915)
- SO3141 (Nonaheme cytochrome c lipoprotein): 10 of 15 genomes (Shewmr4_1356, Shewmr7_1421, Shewana3_1409, SO3140.1, Sputcn32_2507, Shew_2580, Sbal_2843, Sama_2990, Sputw3181_1501, Swoo_4517)
- napE2 (Periplasmic nitrate reductase component NapE): 9 of 15 genomes (Shewmr4_1840, Shewmr7_2137, Sfri_2555, Sputcn32_1901, Shew_1768, Sbal_1908, Sama_1620, Sputw3181_2107, Swoo_2682)
- moaA (Molybdenum cofactor biosynthesis protein MoaA): 8 of 15 genomes (Shewmr4_0273, Shewmr7_3748, Shewana3_0274, SO4452, Sputcn32_0389, Sbal_0284, Sama_3524, Sputw3181_0243)
- moaC (Molybdenum cofactor biosynthesis protein MoaC): 8 of 15 genomes (Shewmr4_0274, Shewmr7_3747, Shewana3_0275, SO4451, Sputcn32_0390, Sbal_0285, Sama_3526, Sputw3181_0244)
- moaD (Molybdenum cofactor biosynthesis protein MoaD): 8 of 15 genomes (Shewmr4_0275, Shewmr7_3746, Shewana3_0276, SO4450, Sputcn32_0391, Sbal_0286, Sama_3527, Sputw3181_0245)
- moaE (Molybdenum cofactor biosynthesis protein MoaE): 8 of 15 genomes (Shewmr4_0276, Shewmr7_3745, Shewana3_0277, SO4449, Sputcn32_0392, Sbal_0287, Sama_3528, Sputw3181_0246)
- modA (Molybdenum ABC transporter, substrate-binding protein (TC 3.A.1.8.1)): 8 of 15 genomes (Shewmr4_0277, Shewmr7_3744, Shewana3_0278, SO4448, Sputcn32_0393, Sbal_0288, Sama_3529, Sputw3181_0247)
- modB (Molybdenum ABC transporter, permease protein (TC 3.A.1.8.1)): 8 of 15 genomes (Shewmr4_0278, Shewmr7_3743, Shewana3_0279, SO4447, Sputcn32_0394, Sbal_0289, Sama_3530, Sputw3181_0248)
- modC (Molybdenum ABC transporter, ATP-binding protein (TC 3.A.1.8.1)): 8 of 15 genomes (Shewmr4_0279, Shewmr7_3742, Shewana3_0280, SO4446, Sputcn32_0395, Sbal_0290, Sama_3531, Sputw3181_0249)
- SO4520 (Coproporphyrinogen III oxidase, oxygen-independent): 7 of 15 genomes (Shewmr4_3730, Shewmr7_3801, Shewana3_3926, SO4520, Sfri_0076, Shew_0073, Swoo_4806)
- dnrN (Nitric oxide-dependent regulator DnrN): 7 of 15 genomes (Shewmr4_0398, Shewmr7_3627, Shewana3_0397, Sputcn32_3576, Sbal_3989, Sama_3236, Sputw3181_3715)
- crp (Cyclic AMP receptor protein, transcriptional regulator Crp): 7 of 15 genomes (Shewmr4_0618, Shewmr7_3412, Shewana3_0617, SO0624, Sputcn32_0652, Sbal_0578, Sputw3181_3522)
- SO3058 (Flavocytochrome c, flavin subunit): 6 of 15 genomes (Shewana3_1489, SO3058, Sputcn32_2432, Shew_2281, Sputw3181_1576, Shal_3447)
- SO3057 (Phenylalanine/histidine ammonia-lyase family protein): 6 of 15 genomes (Shewana3_1490, SO3057, Sputcn32_2431, Shew_2280, Sputw3181_1577, Shal_3448)
- SO3056 (Flavocytochrome c, heme submit): 6 of 15 genomes (Shewana3_1491, SO3056, Sputcn32_2430, Shew_2279, Sputw3181_1578, Shal_3449)
- Shew_2655 (Conserved hypothetical protein): 6 of 15 genomes (swp_1107, Shew_2655, Swoo_3303, Spea_3233, Ssed_3185, Shal_3305)
- adhB (Alcohol dehydrogenase, iron-containing (EC 1.1.1.1)): 5 of 15 genomes (Shewmr4_2762, Shewmr7_2840, Shewana3_2938, SO1490, Sbal_1321)
- nnrS (Heme-copper-containing inner membrane protein): 5 of 15 genomes (Shewmr4_2425, Shewmr7_2495, Shewana3_2587, SO2805, Sbal_1680)
- SO3059 (Predicted transcriptional activator): 5 of 15 genomes (Shewana3_1488, SO3059, Sputcn32_2433, Sputw3181_1575, Ssed_0346)
- Sfri_3897 (Flavocytochrome c, flavin subunit): 5 of 15 genomes (swp_0220, Sfri_3897, Spea_3939, Ssed_0273, Shal_0331)
- Sfri_3896 (Flavocytochrome c, heme submit): 5 of 15 genomes (swp_0221, Sfri_3896, Spea_3938, Ssed_0274, Shal_0332)
- narK (Nitrate/nitrite antiporter): 4 of 15 genomes (Shewmr4_2225, Shewmr7_2301, Ssed_1953, Shal_0176)
- frdA (Fumarate reductase subunit A (EC 1.3.5.4)): 4 of 15 genomes (Shewmr4_0404, Shewmr7_3621, Shewana3_0403, SO0398)
- frdB (Fumarate reductase subunit B (EC 1.3.5.4)): 4 of 15 genomes (Shewmr4_0405, Shewmr7_3620, Shewana3_0404, SO0399)
- narG (Respiratory nitrate reductase, alpha chain (EC 1.7.99.4)): 4 of 15 genomes (Shewmr4_2226, Shewmr7_2302, Ssed_1954, Shal_0177)
- narH (Respiratory nitrate reductase, beta chain (EC 1.7.99.4)): 4 of 15 genomes (Shewmr4_2227, Shewmr7_2303, Ssed_1955, Shal_0178)
- narJ (Respiratory nitrate reductase, delta chain (EC 1.7.99.4)): 4 of 15 genomes (Shewmr4_2228, Shewmr7_2304, Ssed_1956, Shal_0179)
- narI (Respiratory nitrate reductase, gamma chain (EC 1.7.99.4)): 4 of 15 genomes (Shewmr4_2229, Shewmr7_2305, Ssed_1957, Shal_0180)
- psrA (Polysulfide reductase, subunit A): 4 of 15 genomes (Shewana3_3619, SO4062, swp_1238, Sama_3177)
- psrB (Polysulfide reductase, subunit B): 4 of 15 genomes (Shewana3_3618, SO4061, swp_1239, Sama_3176)
- psrC (Polysulfide reductase, subunit C): 4 of 15 genomes (Shewana3_3617, SO4060, swp_1240, Sama_3175)
- Spea_3600 (Predicted deca-heme c-type cytochrome): 4 of 15 genomes (swp_0694, Spea_3600, Ssed_0742, Shal_3689)
- nnrS2 (NnrS protein involved in response to NO): 4 of 15 genomes (swp_3404, Shew_0504, Spea_1227, Shal_1261)
- nrfA2 (Nitrite reductase, cytochrome c(552)): 4 of 15 genomes (swp_3403, Shew_0505, Spea_1228, Shal_1262)
- dmsE (Periplasmic decaheme cytochrome c, DsmE): 3 of 15 genomes (swp_3461, Sfri_3686, Shal_2928)
- dmsF (Outer membrane protein, DmsF): 3 of 15 genomes (swp_3460, Sfri_3685, Shal_2927)
- dmsA (Dimethyl sulfoxide reductase, chain A (EC 1.8.99.-)): 3 of 15 genomes (swp_3459, Sfri_3684, Shal_2926)
- dmsB (Dimethyl sulfoxide reductase, chain B (EC 1.8.99.-)): 3 of 15 genomes (swp_3458, Sfri_3683, Shal_2925)
- dmsG (Dimethyl sulfoxide reductase chaperone/maturation protein, DmsG): 3 of 15 genomes (swp_3457, Sfri_3682, Shal_2924)
- nasA (Cytoplasmic assimilatory nitrate reductase, NasA (EC:1.7.99.4)): 2 of 15 genomes (swp_2922, Sfri_1505)
- cysG2 (Uroporphyrinogen-III methyltransferase (EC 2.1.1.107)): 2 of 15 genomes (swp_2921, Sfri_1506)
- Sfri_1507 (Glycosyl transferase, family 3): 2 of 15 genomes (swp_2920, Sfri_1507)
- Sfri_1508 (Response regulator receiver/ANTAR domain-containing protein): 2 of 15 genomes (swp_2919, Sfri_1508)
- swp_0614 (Cytochrome c552 precursor (EC 1.7.2.2)): 2 of 15 genomes (swp_0614, Ssed_3744)
- nhaD (Na+/H+ antiporter NhaD): 2 of 15 genomes (Shew_0699, Sama_2753)
- dmsH (Dimethyl sulfoxide reductase predicted component dmsH): 1 of 15 genomes (Sfri_3681)
- moaB (Molybdenum cofactor biosynthesis protein MoaB): 1 of 15 genomes (Sama_3525)
